Wild-type p53 (WT-p53) and mutant p53 differentially regulate Nox4 expression in both TGF-Beta-dependent and independent mechanisms
Wild-type and mutant p53 differentially regulate NADPH oxidase 4 in TGF-β-mediated migration of human lung and breast epithelial cells. H E Boudreau, et al. Br J Cancer. 2014 May 13;110(10):2569-2582. PMC4021516, F7

Wild-type p53 (WT-p53) and mutant p53 differentially regulate Nox4 expression in both TGF-β-dependent and independent mechanisms. Wild-type p53 suppresses basal Nox4 and TGF-β-induced Nox4 expression, whereas mutant p53 (R175H and R280K) positively regulates or enhances the TGF-β/SMAD3 effect on Nox4. Expression of mutant p53 alone can upregulate Nox4 mRNA and protein expression. The downstream effects of Nox4-dependent ROS contributes to increased fibronectin mRNA, phosphorylation and activation of FAK, and subsequent cell migration and invasion. This pathway can be inhibited with specific chemical inhibitors to TGF-β receptor-1 and SIS3, or overexpression of Nox4-DN can diminish TGF-β-induction of these events. Moreover, depletion of endogenous WT-p53 by siRNA increases Nox4 expression, whereas depleting endogenous mutant p53-R280K reduces Nox4 expression. Collectively, Nox4 is a mediator of pro-migratory events downstream of TGF-β and mutant p53, and thereby acts as an attractive target for managing or suppressing metastatic disease.

Candidate Homo sapiens genes, from OCR of the figure and alias matching: TGFBR1, SMAD2, SMAD3, NOX4
